Candidate Homo sapiens genes, from OCR of the figure and alias matching: MYD88, TRAF6, TBK1, IRF3

Caption: Schematic illustration showing A20 regulation on Nrdp1-dependent signaling pathways. The black arrow indicates the known inflammatory signaling pathway, while the red line illustrates the inflammatory signaling pathway regulated by Nrdp1 interaction with A20. Our study reveal that A20 inhibits inflammation through two ways. On one hand, A20 promoted the polyubiquitination of Nrdp1 and then induces the degradation of MyD88, inhibits the activation of NF-κB through downregulation of TRAF6. On the other hand, A20 may also promote the deubiquitination of Nrdp1 and then deactivates TBK1, inhibits the secretion of IFN-β through downregulation of IRF3.
Paper: A20/Nrdp1 interaction alters the inflammatory signaling profile by mediating K48- and K63-linked polyubiquitination of effectors MyD88 and TBK1. Zhaoyou Meng, et al. J Biol Chem. 2021 Jul;297(1):100811. PMC8233150, F8
Pathway figure: A20/Nrdp1 interaction alters the inflammatory signaling profile by mediating K48- and K63-linked polyubiquitination of effectors MyD88 and TBK1
